Depiction of a cancer cell motility and migration signaling network model that includes DEGs identified by RNA-seq analysis () as displaying upregulated genes in H
Transcriptome Analysis of the Inhibitory Effect of Astaxanthin on Helicobacter pylori-Induced Gastric Carcinoma Cell Motility. Suhn Hyung Kim, et al. Mar Drugs. 2020 Jul;18(7):365. PMC7404279, F4

Depiction of a cancer cell motility and migration signaling network model that includes DEGs identified by RNA-seq analysis () as displaying upregulated genes in H. pylori-infected in AGS cells. The DEG-encoded proteins are colored blue and the suggested pathway mediators are colored green.

Text mining of the figure suggests these Homo sapiens genes: RHO, GRB2, SRC, CDC42
